7 reactions in ModelSEED biochemistry, ordered through shared intermediates.

1. Deoxyguanosine:orthophosphate ribosyltransferase (rxn01446): Phosphate + Deoxyguanosine <=> Guanine + deoxyribose-1-phosphate. EC 2.4.2.1, 2.4.2.4
2. Deoxyadenosine:orthophosphate ribosyltransferase (rxn01859): Phosphate + Deoxyadenosine <=> Adenine + deoxyribose-1-phosphate. EC 2.4.2.1; dG'0 2.2 +/- 1.9 kcal/mol (dGPredictor)
3. DEOXYADENPHOSPHOR-RXN.c (rxn19453): Phosphate + Deoxyadenosine <=> Adenine + DEOXY-RIBOSE-1P. EC 2.4.2.1; dG'0 4.6 +/- 0.7 kcal/mol (eQuilibrator)
4. DEOXYGUANPHOSPHOR-RXN.c (rxn19455): Phosphate + Deoxyguanosine <=> Guanine + DEOXY-RIBOSE-1P. EC 2.4.2.1
5. DEOXYINOPHOSPHOR-RXN.c (rxn19457): Phosphate + Deoxyinosine <=> HYXN + DEOXY-RIBOSE-1P. EC 2.4.2.1; dG'0 2.3 +/- 0.1 kcal/mol (openTECR)
6. Deoxyinosine:orthophosphate ribosyltransferase (rxn01985): Phosphate + Deoxyinosine <=> HYXN + deoxyribose-1-phosphate. EC 2.4.2.1, 2.4.2.4; dG'0 2.3 +/- 0.1 kcal/mol (openTECR)
7. Deoxyadenosine aminohydrolase (rxn01858): H2O + H+ + Deoxyadenosine => NH3 + Deoxyinosine. EC 3.5.4.4; dG'0 -4.0 +/- 1.5 kcal/mol (dGPredictor)

Name of this MetaCyc pathway: purine deoxyribonucleosides degradation I
Classes: Purine Nucleotide Degradation; Nucleoside and Nucleotide Degradation; Degradation/Utilization/Assimilation
Contained in: superpathway of purine deoxyribonucleosides degradation
Contains: purine deoxyribonucleosides degradation II